Caption: Different hypotheses for depression converge together and are interconnected. As seen in the figure, microglia can cause depression through different molecular pathways. These mechanistic pathways are sometimes interrelated making the whole mechanistic link between microglial action and depression complex. Red boxes indicate “neuroinflammatory pathway,” gray boxes indicate “altered neurotrophin levels pathway,” and “impaired hippocampal neurogenesis pathway,” blue boxes indicate “altered brain tryptophan metabolism pathway,” green boxes indicate “stimulation of peripheral immune system pathway,” brown boxes indicate “psychological/chronic stress and reduced immunity pathway,” and purple boxes indicate “Inflammasome pathway.” Black boxes are part of more than one pathways. IFN, interferon; TNF, tumor necrosis factor; IL, interleukin; P2X7, two-transmembrane ATP-gated ionotropic purinoreceptor; CVD, cardiovascular disease; LPS, lipopolysaccharide; PAMPs, pathogen-associated molecular patterns; DAMPs, damage-associated molecular patterns; CNS, central nervous system; TBI, traumatic brain injury; IDO, indoleamine 2, 3-dioxygenase enzyme; KP, kynurenine pathway.
Paper: Microglia: An Interface between the Loss of Neuroplasticity and Depression. Gaurav Singhal, et al. Front Cell Neurosci. 2017;11:270. PMC5596091, Figure 2
Pathway figure: Different hypotheses for depression converge together and are interconnected
